2,2-(2-chlorophenyl-4'-chlorophenyl)acetic acid
organism not stated, Comparative Toxicogenomics Database, MeSH C054917

2,2-(2-chlorophenyl-4'-chlorophenyl)acetic acid results in decreased activity of protein:
- CYP2C19, CYP3A4, SLCO1B1 (PMID 25542188)

2,2-(2-chlorophenyl-4'-chlorophenyl)acetic acid results in increased expression of mRNA:
- ABCB1, UGT1A9 (PMID 25542188)

2,2-(2-chlorophenyl-4'-chlorophenyl)acetic acid results in increased activity of protein:
- NR1I2 (PMID 25542188)

Interactions in context:
- 2,2-(2-chlorophenyl-4'-chlorophenyl)acetic acid inhibits the reaction [SLCO1B1 protein results in increased uptake of Cyclic AMP analog] (PMID 25542188)
